loz1 regulon
Schizosaccharomyces pombe, Gene Ontology annotations (PomBase)

Regulator gene: SPAC25B8.19c, zf-C2H2 type transcription factor

Repressed targets (13):
- SPOM_SPAC1F12.10C (SPAC1F12.10c), NADPH-hemoprotein reductase: target of RNA polymerase II cis-regulatory region sequence-specific DNA binding, high-throughput direct assay, PMID 40015273; target of DNA-binding transcription repressor activity, RNA polymerase II-specific, direct assay, during or as part of cellular response to zinc ion, negative regulation of transcription by RNA polymerase II, PMID 31515876
- adh4 (SPAC5H10.06c), alcohol dehydrogenase Adh4: target of RNA polymerase II cis-regulatory region sequence-specific DNA binding, high-throughput direct assay, PMID 40015273; target of DNA-binding transcription repressor activity, RNA polymerase II-specific, direct assay, PMID 24003116; target of DNA-binding transcription repressor activity, RNA polymerase II-specific, experiment, during or as part of cellular response to zinc ion, negative regulation of transcription by RNA polymerase II, PMID 31515876
- zrt1 (SPBC16D10.06), high-affinity Zn(2+) transporter Zrt1: target of RNA polymerase II cis-regulatory region sequence-specific DNA binding, high-throughput direct assay, PMID 40015273; target of DNA-binding transcription repressor activity, RNA polymerase II-specific, direct assay, PMID 24003116; target of DNA-binding transcription repressor activity, RNA polymerase II-specific, experiment, during or as part of cellular response to zinc ion, negative regulation of transcription by RNA polymerase II, PMID 31515876
- tpx1 (SPCC576.03c), thioredoxin peroxidase Tpx1: target of RNA polymerase II cis-regulatory region sequence-specific DNA binding, high-throughput direct assay, PMID 40015273; target of DNA-binding transcription repressor activity, RNA polymerase II-specific, direct assay, during or as part of cellular response to zinc ion, negative regulation of transcription by RNA polymerase II, PMID 31515876
- loz1 (SPAC25B8.19c), zf-C2H2 type transcription factor: target of DNA-binding transcription repressor activity, RNA polymerase II-specific, direct assay, PMID 24003116
- SPOM_SPAC977.05C (SPAC977.05c), Vel1p domain-containing protein: target of DNA-binding transcription repressor activity, RNA polymerase II-specific, direct assay, PMID 24003116
- SPOM_SPBC1348.06C (SPBC1348.06c), Vel1p domain-containing protein: target of DNA-binding transcription repressor activity, RNA polymerase II-specific, direct assay, PMID 24003116; target of DNA-binding transcription repressor activity, RNA polymerase II-specific, experiment, during or as part of cellular response to zinc ion, negative regulation of transcription by RNA polymerase II, PMID 31515876
- SPOM_SPBPB2B2.15 (SPBPB2B2.15), Vel1p domain-containing protein: target of DNA-binding transcription repressor activity, RNA polymerase II-specific, direct assay, PMID 24003116; target of DNA-binding transcription repressor activity, RNA polymerase II-specific, experiment, during or as part of cellular response to zinc ion, negative regulation of transcription by RNA polymerase II, PMID 31515876
- pho8 (SPBC14F5.13c), alkaline phosphatase: target of DNA-binding transcription repressor activity, RNA polymerase II-specific, experiment, during or as part of negative regulation of transcription initiation by RNA polymerase II, cellular response to zinc ion, PMID 31239353
- SPNCRNA.1710: target of DNA-binding transcription repressor activity, RNA polymerase II-specific, experiment, during or as part of cellular response to zinc ion, negative regulation of transcription by RNA polymerase II, PMID 31515876
- cbm1 (SPAC2E1P3.05c), cellulose-binding domain-containing protein: target of DNA-binding transcription repressor activity, RNA polymerase II-specific, direct assay, during or as part of cellular response to zinc ion, negative regulation of transcription by RNA polymerase II, PMID 31515876
- dak2 (SPAC977.16c), dihydroxyacetone kinase Dak2: target of DNA-binding transcription repressor activity, RNA polymerase II-specific, direct assay, during or as part of cellular response to zinc ion, negative regulation of transcription by RNA polymerase II, PMID 31515876
- SPOM_SPCC569.05C (SPCC569.05c), spermidine family transporter: target of DNA-binding transcription repressor activity, RNA polymerase II-specific, direct assay, during or as part of cellular response to zinc ion, negative regulation of transcription by RNA polymerase II, PMID 31515876

Targets with no stated sign (21):
- srp14 (SPAC19B12.09), signal recognition particle subunit Srp14: target of RNA polymerase II cis-regulatory region sequence-specific DNA binding, high-throughput direct assay, PMID 40015273
- mug108 (SPAC29A4.12c), protein mug108: target of RNA polymerase II cis-regulatory region sequence-specific DNA binding, high-throughput direct assay, PMID 40015273
- SPOM_SPAC29A4.22 (SPAC29A4.22), uncharacterized protein: target of RNA polymerase II cis-regulatory region sequence-specific DNA binding, high-throughput direct assay, PMID 40015273
- SPOM_SPAC4H3.01 (SPAC4H3.01), DNAJ domain-containing protein type Caj1/Djp1: target of RNA polymerase II cis-regulatory region sequence-specific DNA binding, high-throughput direct assay, PMID 40015273
- SPOM_SPAC5H10.07 (SPAC5H10.07), uncharacterized protein: target of RNA polymerase II cis-regulatory region sequence-specific DNA binding, high-throughput direct assay, PMID 40015273
- sup3 (SPATRNASER.03), tRNA-Ser: target of RNA polymerase II cis-regulatory region sequence-specific DNA binding, high-throughput direct assay, PMID 40015273
- SPOM_SPBC12C2.03C (SPBC12C2.03c), methionine synthase reductase: target of RNA polymerase II cis-regulatory region sequence-specific DNA binding, high-throughput direct assay, PMID 40015273
- SPOM_SPBC12C2.14C (SPBC12C2.14c), uncharacterized protein: target of RNA polymerase II cis-regulatory region sequence-specific DNA binding, high-throughput direct assay, PMID 40015273
- mub1 (SPBC31F10.10c), MYND-type zinc finger protein Mub1: target of RNA polymerase II cis-regulatory region sequence-specific DNA binding, high-throughput direct assay, PMID 40015273
- SPOM_SPCC13B11.02C (SPCC13B11.02c), uncharacterized protein: target of RNA polymerase II cis-regulatory region sequence-specific DNA binding, high-throughput direct assay, PMID 40015273
- SPOM_SPNCRNA.1048 (SPNCRNA.1048), ncRNA: target of RNA polymerase II cis-regulatory region sequence-specific DNA binding, high-throughput direct assay, PMID 40015273
- SPOM_SPNCRNA.1258 (SPNCRNA.1258), ncRNA: target of RNA polymerase II cis-regulatory region sequence-specific DNA binding, high-throughput direct assay, PMID 40015273
- SPOM_SPNCRNA.1259 (SPNCRNA.1259), ncRNA: target of RNA polymerase II cis-regulatory region sequence-specific DNA binding, high-throughput direct assay, PMID 40015273
- SPOM_SPNCRNA.1260 (SPNCRNA.1260), ncRNA: target of RNA polymerase II cis-regulatory region sequence-specific DNA binding, high-throughput direct assay, PMID 40015273
- SPOM_SPNCRNA.1622 (SPNCRNA.1622), ncRNA: target of RNA polymerase II cis-regulatory region sequence-specific DNA binding, high-throughput direct assay, PMID 40015273
- SPOM_SPNCRNA.1637 (SPNCRNA.1637), ncRNA: target of RNA polymerase II cis-regulatory region sequence-specific DNA binding, high-throughput direct assay, PMID 40015273
- SPOM_SPNCRNA.2001 (SPNCRNA.2001), ncRNA: target of RNA polymerase II cis-regulatory region sequence-specific DNA binding, high-throughput direct assay, PMID 40015273
- SPOM_SPNCRNA.2002 (SPNCRNA.2002), ncRNA: target of RNA polymerase II cis-regulatory region sequence-specific DNA binding, high-throughput direct assay, PMID 40015273
- SPOM_SPNCRNA.217 (SPNCRNA.217), ncRNA: target of RNA polymerase II cis-regulatory region sequence-specific DNA binding, high-throughput direct assay, PMID 40015273
- SPOM_SPNCRNA.397 (SPNCRNA.397), ncRNA: target of RNA polymerase II cis-regulatory region sequence-specific DNA binding, high-throughput direct assay, PMID 40015273
- srp7 (SPNCRNA.98), ncRNA: target of RNA polymerase II cis-regulatory region sequence-specific DNA binding, high-throughput direct assay, PMID 40015273
